Insights on how the Mycobacterium tuberculosis heme uptake pathway can be used as a drug target
Insights on how the Mycobacterium tuberculosis heme uptake pathway can be used as a drug target. Cedric P Owens, et al. Future Med Chem. ;5(12):10.4155/fmc.13.109. PMC3838433, F1

(A) Serratia marcescens sequesters heme via the HasA hemophore. The HasB–ExbB–ExbD multiprotein complex is required for proton-motive force transport of diverse molecules through the outer membrane, where HasB is the S. marcescens TonB paralogue. Heme is eventually transported into the cytosol via a membrane-associated ABC protein and degraded by a heme degrader to liberate iron. (B) In Staphylococcus aureus, IsdB and IsdH are host hemoglobin receptors, IsdA and IsdC are heme transport proteins and the IsdDEF complex is responsible for ATP-dependent transmembrane heme transport. Imported cytosolic heme is degraded by IsdG or IsdI.(A) Adapted from [].(B) Adapted from [].

Text mining of the figure suggests these Homo sapiens genes: SCN8A, HBG2, HBG1, HBB, HBA2, HBZ, HBM, HBD, HBE1, HBQ1, HBA1
